Remnant-Like Particle Cholesterol, Low-Density Lipoprotein Triglycerides and Incident Cardiovascular Disease
Remnant-Like Particle Cholesterol, Low-Density Lipoprotein Triglycerides and Incident Cardiovascular Disease. Anum Saeed, et al. J Am Coll Cardiol. 2018 Jul 10;72(2):156-169. PMC6051722, F4

Chylomicrons secreted from the intestine and very low density lipoprotein (VLDL) secreted from the liver are lipolyzed by lipoprotein lipase (LPL), leading to triglyceride-rich lipoprotein (TGRL) remnants. Chylomicron secretion is largely regulated by food intake, whereas VLDL secretion is controlled by insulin. Remnant particles undergo remodeling via the enzymatic action of cholesteryl ester transfer protein (CETP) with high-density lipoprotein (HDL), hepatic lipase (HL), and the exchange of soluble apolipoproteins such as E, C-I, C-II, and C-III. TGRL remnants are cleared from the circulation via receptor-mediated uptake involving the low-density lipoprotein (LDL) receptor (LDLR), LDL receptor–like protein (LRP), and heparan sulfate proteoglycans (HSPG). Chylomicron remnants and VLDL remnants compete for the same lipolytic pathway, a process mediated by apoE. While chylomicron remnant clearance may be mediated by LDLR-, LRP-, or HSPG, VLDL remnants are believed to be predominantly cleared via LDLR. Individuals with apoE2 isoforms have reduced remnant clearance and are postulated to have compensatory upregulation of cellular LDLR expression that may lead to decreased LDL-TG and LDL-C levels. The purported role of HL in the lipolytic conversion of IDL to LDL may at least partly explain why individuals with decreased HL activity due to genetic variation in the LIPC gene (e.g., rs 2070895) have elevated LDL-TG levels.

Text mining of the figure suggests these Homo sapiens genes: TG, LDLR, LPL, CETP
